6 reactions in ModelSEED biochemistry, ordered through shared intermediates.

1. H2O + Sucrose => alpha-D-Glucose + beta-D-Fructose
  sucrose alpha-glucohydrolase, rxn15069; EC 3.2.1.20, 3.2.1.26, 3.2.1.48; dG'0 -5.0 +/- 0.7 kcal/mol (eQuilibrator)
2. ATP + beta-D-Fructose <=> ADP + H+ + D-fructose-1-phosphate
  ATP:D-fructose 1-phosphotransferase, rxn19991; EC 2.7.1.3; dG'0 -3.7 +/- 0.5 kcal/mol (eQuilibrator)
3. D-fructose-1-phosphate <=> Glycerone-phosphate + D-Glyceraldehyde
  D-Fructose 1-phosphate D-glyceraldehyde-3-phosphate-lyase, rxn01870; EC 4.1.2.13; dG'0 7.3 +/- 0.4 kcal/mol (openTECR)
4. ATP + D-Glyceraldehyde <=> ADP + H+ + Glyceraldehyde3-phosphate
  ATP:D-glyceraldehyde 3-phosphotransferase, rxn00780; EC 2.7.1.28; dG'0 -3.6 +/- 1.5 kcal/mol (dGPredictor)
5. Glyceraldehyde3-phosphate <=> Glycerone-phosphate
  D-glyceraldehyde-3-phosphate aldose-ketose-isomerase, rxn00747; EC 5.3.1.1; dG'0 -1.9 +/- 0.1 kcal/mol (openTECR)
6. H2O + Sucrose => D-Glucose + beta-D-Fructose
  unnamed reaction, rxn41127; EC 3.2.1.26, 3.2.1.48; dG'0 -5.2 +/- 0.5 kcal/mol (eQuilibrator)

Name of this MetaCyc pathway: sucrose degradation V (sucrose α-glucosidase)
Classes: Sucrose Degradation; Sugar Degradation; Carbohydrate Degradation; Degradation/Utilization/Assimilation